Organism: Brucella abortus (strain S19)

Sub-pathway: N-acetyl-alpha-D-glucosamine 1-phosphate from alpha-D-glucosamine 6-phosphate (route II)
Step 2 of 2: Bifunctional protein GlmU, gene glmU (BAbS19_II06140), UniProt B2SB72, EC 2.7.7.23, 2.3.1.157
  alpha-D-glucosamine 1-phosphate + acetyl-CoA = N-acetyl-alpha-D-glucosamine 1-phosphate + CoA + H(+) [RHEA:13725]
  N-acetyl-alpha-D-glucosamine 1-phosphate + UTP + H(+) = UDP-N-acetyl-alpha-D-glucosamine + diphosphate [RHEA:13509]
  Cofactors: Mg(2+)
  Location: Cytoplasm
  Evidence for the pathway: by sequence model

Sub-pathway: UDP-N-acetyl-alpha-D-glucosamine from N-acetyl-alpha-D-glucosamine 1-phosphate
Step 1 of 1: Bifunctional protein GlmU, gene glmU (BAbS19_II06140), UniProt B2SB72, EC 2.7.7.23, 2.3.1.157
  alpha-D-glucosamine 1-phosphate + acetyl-CoA = N-acetyl-alpha-D-glucosamine 1-phosphate + CoA + H(+) [RHEA:13725]
  N-acetyl-alpha-D-glucosamine 1-phosphate + UTP + H(+) = UDP-N-acetyl-alpha-D-glucosamine + diphosphate [RHEA:13509]
  Cofactors: Mg(2+)
  Location: Cytoplasm
  Function: Catalyzes the last two sequential reactions in the de novo biosynthetic pathway for UDP-N-acetylglucosamine (UDP-GlcNAc). The C-terminal domain catalyzes the transfer of acetyl group from acetyl coenzyme A to glucosamine-1-phosphate (GlcN-1-P) to produce N-acetylglucosamine-1-phosphate (GlcNAc-1-P), which is converted into UDP-GlcNAc by the transfer of uridine 5-monophosphate (from uridine 5-triphosphate), a reaction catalyzed by the N-terminal domain.
  Evidence for the pathway: by sequence model

Pathway: UDP-N-acetyl-alpha-D-glucosamine biosynthesis (nucleotide-sugar biosynthesis) in Brucella abortus (strain S19).
